# ANGPT2
Organism: Homo sapiens

Complexes listed under this subunit:
- ANGPT2 x2 [PDB; PDB:1z3s, PDB:1z3u]